Organism: Methanosarcina acetivorans (strain ATCC 35395 / DSM 2834 / JCM 12185 / C2A)

Sub-pathway: 5,10-methenyl-5,6,7,8-tetrahydromethanopterin from CO(2)
Step 2 of 3: Formylmethanofuran--tetrahydromethanopterin formyltransferase, gene ftr (MA_0010), UniProt Q8TUQ5, EC 2.3.1.101
  N-formylmethanofuran + 5,6,7,8-tetrahydromethanopterin + H(+) = N(5)-formyl-5,6,7,8-tetrahydromethanopterin + methanofuran [RHEA:18061]
  Location: Cytoplasm
  Evidence for the pathway: by sequence model
Step 3 of 3: Methenyltetrahydromethanopterin cyclohydrolase, gene mch (MA_1710), UniProt Q8TQ42, EC 3.5.4.27
  5,10-methenyl-5,6,7,8-tetrahydromethanopterin + H2O = N(5)-formyl-5,6,7,8-tetrahydromethanopterin + H(+) [RHEA:19053]
  Location: Cytoplasm
  Evidence for the pathway: by sequence model

Sub-pathway: 5,10-methylene-5,6,7,8-tetrahydromethanopterin from 5,10-methenyl-5,6,7,8-tetrahydromethanopterin (coenzyme F420 route)
Step 1 of 1: F420-dependent methylenetetrahydromethanopterin dehydrogenase, gene mtd (MA_4430), UniProt Q8THT2, EC 1.5.98.1
  5,10-methylenetetrahydromethanopterin + oxidized coenzyme F420-(gamma-L-Glu)(n) + 2 H(+) = 5,10-methenyl-5,6,7,8-tetrahydromethanopterin + reduced coenzyme F420-(gamma-L-Glu)(n) [RHEA:16721]
  Function: Catalyzes the reversible reduction of methenyl-H(4)MPT(+) to methylene-H(4)MPT.

Sub-pathway: methyl-coenzyme M from 5,10-methylene-5,6,7,8-tetrahydromethanopterin
Step 1 of 2: 5,10-methylenetetrahydromethanopterin reductase, gene mer (MA_3733), UniProt Q8TJP7, EC 1.5.98.2
  5-methyl-5,6,7,8-tetrahydromethanopterin + oxidized coenzyme F420-(gamma-L-Glu)(n) + H(+) = 5,10-methylenetetrahydromethanopterin + reduced coenzyme F420-(gamma-L-Glu)(n) [RHEA:21144]
  Location: Cytoplasm
  Evidence for the pathway: by sequence model
Step 2 of 2: Tetrahydromethanopterin S-methyltransferase subunit A, gene mtrA (MA_0272), UniProt Q8TU03, EC 7.2.1.4
  5-methyl-5,6,7,8-tetrahydromethanopterin + coenzyme M + 2 Na(+)(in) = 5,6,7,8-tetrahydromethanopterin + methyl-coenzyme M + 2 Na(+)(out) [RHEA:53492]
  Cofactors: 5-hydroxybenzimidazolylcob(I)amide
  Location: Cell membrane; Single-pass membrane protein
  Evidence for the pathway: by sequence model
Step 2 of 2: Tetrahydromethanopterin S-methyltransferase subunit B, gene mtrB (MA_0273), UniProt Q8TU02, EC 7.2.1.4
  5-methyl-5,6,7,8-tetrahydromethanopterin + coenzyme M + 2 Na(+)(in) = 5,6,7,8-tetrahydromethanopterin + methyl-coenzyme M + 2 Na(+)(out) [RHEA:53492]
  Location: Cell membrane; Single-pass membrane protein
  Function: Part of a complex that catalyzes the formation of methyl-coenzyme M and tetrahydromethanopterin from coenzyme M and methyl-tetrahydromethanopterin. This is an energy-conserving, sodium-ion translocating step.
  Evidence for the pathway: by sequence model
Step 2 of 2: Tetrahydromethanopterin S-methyltransferase subunit C, gene mtrC (MA_0274), UniProt Q8TU01, EC 7.2.1.4
  5-methyl-5,6,7,8-tetrahydromethanopterin + coenzyme M + 2 Na(+)(in) = 5,6,7,8-tetrahydromethanopterin + methyl-coenzyme M + 2 Na(+)(out) [RHEA:53492]
  Location: Cell membrane; Multi-pass membrane protein
  Function: Part of a complex that catalyzes the formation of methyl-coenzyme M and tetrahydromethanopterin from coenzyme M and methyl-tetrahydromethanopterin. This is an energy-conserving, sodium-ion translocating step.
  Evidence for the pathway: by sequence model
Step 2 of 2: Tetrahydromethanopterin S-methyltransferase subunit D, gene mtrD (MA_0275), UniProt Q8TU00, EC 7.2.1.4
  5-methyl-5,6,7,8-tetrahydromethanopterin + coenzyme M + 2 Na(+)(in) = 5,6,7,8-tetrahydromethanopterin + methyl-coenzyme M + 2 Na(+)(out) [RHEA:53492]
  Location: Cell membrane; Multi-pass membrane protein
  Function: Part of a complex that catalyzes the formation of methyl-coenzyme M and tetrahydromethanopterin from coenzyme M and methyl-tetrahydromethanopterin. This is an energy-conserving, sodium-ion translocating step.
  Evidence for the pathway: by sequence model
Step 2 of 2: Tetrahydromethanopterin S-methyltransferase subunit E, gene mtrE (MA_0276), UniProt Q8TTZ9, EC 7.2.1.4
  5-methyl-5,6,7,8-tetrahydromethanopterin + coenzyme M + 2 Na(+)(in) = 5,6,7,8-tetrahydromethanopterin + methyl-coenzyme M + 2 Na(+)(out) [RHEA:53492]
  Location: Cell membrane; Multi-pass membrane protein
  Evidence for the pathway: by sequence model
Step 2 of 2: Tetrahydromethanopterin S-methyltransferase subunit F, gene mtrF (MA_0271), UniProt Q8TU04, EC 7.2.1.4
  5-methyl-5,6,7,8-tetrahydromethanopterin + coenzyme M + 2 Na(+)(in) = 5,6,7,8-tetrahydromethanopterin + methyl-coenzyme M + 2 Na(+)(out) [RHEA:53492]
  Location: Cell membrane; Single-pass membrane protein
  Function: Part of a complex that catalyzes the formation of methyl-coenzyme M and tetrahydromethanopterin from coenzyme M and methyl-tetrahydromethanopterin. This is an energy-conserving, sodium-ion translocating step.
  Evidence for the pathway: by sequence model
Step 2 of 2: Tetrahydromethanopterin S-methyltransferase subunit G, gene mtrG (MA_0270), UniProt Q8TU05, EC 7.2.1.4
  5-methyl-5,6,7,8-tetrahydromethanopterin + coenzyme M + 2 Na(+)(in) = 5,6,7,8-tetrahydromethanopterin + methyl-coenzyme M + 2 Na(+)(out) [RHEA:53492]
  Location: Cell membrane; Single-pass membrane protein
  Evidence for the pathway: by sequence model
Step 2 of 2: Tetrahydromethanopterin S-methyltransferase subunit H, gene mtrH (MA_0269), UniProt Q8TU06, EC 7.2.1.4
  5-methyl-5,6,7,8-tetrahydromethanopterin + coenzyme M + 2 Na(+)(in) = 5,6,7,8-tetrahydromethanopterin + methyl-coenzyme M + 2 Na(+)(out) [RHEA:53492]
  Function: Part of a complex that catalyzes the formation of methyl-coenzyme M and tetrahydromethanopterin from coenzyme M and methyl-tetrahydromethanopterin. This is an energy-conserving, sodium-ion translocating step. MtrH catalyzes the transfer of the methyl group from methyl-tetrahydromethanopterin to the corrinoid prosthetic group of MtrA.
  Evidence for the pathway: by sequence model

Pathway: methanogenesis from CO(2) (one-carbon metabolism) in Methanosarcina acetivorans (strain ATCC 35395 / DSM 2834 / JCM 12185 / C2A).
